MNXR189424: estradiol 6beta-monooxygenase

Reaction: AH2 + 17beta-estradiol + O2 = A + 6beta-hydroxyestradiol-17beta + H2O
Not balanced or not checked.
Compounds:
- AH2 (MNXM1105763; chebi:17499), H4*, charge 0, SMILES [H][*]([H])([H])[H]
- 17beta-estradiol (MNXM733896; chebi:16469), C18H24O2, charge 0, SMILES C[C@]12CC[C@@H]3C4=CC=C(O)C=C4CC[C@H]3[C@@H]1CC[C@@H]2O
- O2 (MNXM735438; chebi:15379), O2, charge 0, SMILES O=O
- A (MNXM35; chebi:13193), H4*, charge 0, SMILES [H][*]([H])([H])[H]
- 6beta-hydroxyestradiol-17beta (MNXM3881; chebi:16784), C18H24O3, charge 0, SMILES C[C@]12CC[C@@H]3C4=CC=C(O)C=C4[C@H](O)C[C@H]3[C@@H]1CC[C@@H]2O
- H2O (WATER; mnx:WATER), H2O, charge 0, SMILES [H]O[H]
EC numbers: 1.14.99.11 (estradiol 6beta-monooxygenase)

The same reaction in each source database:
- Rhea 19137: 17beta-estradiol + AH2 + O2 = 6beta-hydroxyestradiol-17beta + A + H2O
